Regulator: U2AF1/U2AF2
Type: complex
Organism: Homo sapiens
Identifier: SIGNOR-C78
Members: U2AF2, U2AF1

Targets:
- U2AF1/U2AF2 (complex) up-regulates Spliceosomal_snRNP_assembly (phenotype) (indirect). PMID 11739736